MNXR197105: reaction in the MetaNetX namespace

Reaction: S-adenosyl-L-homocysteine (MNXM1102167) + 17-O-acetylajmaline (MNXM1371713) + H(+) (MNXM1) = S-adenosyl-L-methionine (MNXM1363767) + 17-O-acetylnorajmaline (MNXM1371389)
Mass and charge balanced.
Compounds:
- S-adenosyl-L-homocysteine (MNXM1102167; chebi:57856), C14H20N6O5S, charge 0, SMILES NC1=NC=NC2=C1N=CN2[C@@H]1O[C@H](CSCC[C@H]([NH3+])C(=O)[O-])[C@@H](O)[C@H]1O
- 17-O-acetylajmaline (MNXM1371713; chebi:58679), C22H29N2O3, charge 1, SMILES CC[C@H]1[C@@H]2C[C@H]3[C@@H]4N(C)C5=C(C=CC=C5)[C@]45C[C@@H](C2[C@H]5OC(C)=O)[NH+]3[C@@H]1O
- H(+) (MNXM1; mnx:PROTON), H, charge 1, SMILES [H+]
- S-adenosyl-L-methionine (MNXM1363767; chebi:59789), C15H23N6O5S, charge 1, SMILES C[S+](CC[C@H]([NH3+])C(=O)[O-])C[C@H]1O[C@@H](N2C=NC3=C2N=CN=C3N)[C@H](O)[C@@H]1O
- 17-O-acetylnorajmaline (MNXM1371389; chebi:77725), C21H27N2O3, charge 1, SMILES CC[C@H]1[C@@H]2C[C@H]3[C@@H]4NC5=C(C=CC=C5)[C@]45C[C@@H](C2[C@H]5OC(C)=O)[NH+]3[C@@H]1O

The same reaction in each source database:
- KEGG R12138: 17-O-Acetylnorajmaline + S-Adenosyl-L-methionine <=> 17-O-Acetylajmaline + S-Adenosyl-L-homocysteine
- ModelSEED rxn43387: S-Adenosyl-L-methionine + 17-O-Acetylnorajmaline = S-Adenosyl-homocysteine + H+ + 17-O-Acetylajmaline
